A compound

Properties:
Formula: C6H12O6
Exact mass: 180.0634
Mol weight: 180.16

Reactions:
ATP + this compound <=> ADP + D-Hamamelose 2(1)-phosphate (R03766, EC 2.7.1.102)

This compound is D-Hamamelose.
KEGG compound C01906
Also called: Hamamelose

Comment:
beta-D-Hamamelose

Cross-references:
CAS: 4573-78-8
PubChem: 5015
ChEBI: 18004 28994
KNApSAcK: C00001124
NIKKAJI: J12.737J
